Relations of Homo sapiens MIR4686 in Comparative Toxicogenomics Database, through Pathway Commons

MIR4686 is affected by aflatoxin B1 [PMID 30157460]; sodium arsenite [PMID 28972549].